# PLEKHA3
Organism: Homo sapiens
Identifier: Q9HB20
Protein name: Pleckstrin homology domain-containing family A member 3

Regulation collected from pathway and interaction resources:
1. AR (Androgen receptor) regulates transcription of PLEKHA3 [HTRIdb; PMID 20610535]
2. Binding partners, no direction known: PLEKHA3 [HuRI, IntAct; PMID 32296183]

Intercellular roles and location: intracellular